POFUT2
Organism: Homo sapiens

Complexes listed under this subunit:
POFUT2 x2 [PDB; PDB:4ap6, PDB:4ap5]